Reaction: CO2 (MNXM13) + 1-hexadecanoyl-2-(9Z-octadecenoyl)-sn-glycero-3-phosphoethanolamine (MNXM734218) = H(+) (MNXM1) + 1-hexadecanoyl-2-(9Z-octadecenoyl)-sn-glycero-3-phospho-L-serine (MNXM734082)
Mass and charge balanced.
Compounds:
- CO2 (MNXM13; chebi:16526), CO2, charge 0, SMILES O=C=O
- 1-hexadecanoyl-2-(9Z-octadecenoyl)-sn-glycero-3-phosphoethanolamine (MNXM734218; chebi:73007), C39H76NO8P, charge 0, SMILES CCCCCCCC/C=C\CCCCCCCC(=O)O[C@H](COC(=O)CCCCCCCCCCCCCCC)COP(=O)([O-])OCC[NH3+]
- H(+) (MNXM1; mnx:PROTON), H, charge 1, SMILES [H+]
- 1-hexadecanoyl-2-(9Z-octadecenoyl)-sn-glycero-3-phospho-L-serine (MNXM734082; chebi:75029), C40H75NO10P, charge -1, SMILES CCCCCCCC/C=C\CCCCCCCC(=O)O[C@H](COC(=O)CCCCCCCCCCCCCCC)COP(=O)([O-])OC[C@H]([NH3+])C(=O)[O-]

The same reaction in each source database:
- ModelSEED: H+ + 1-Hexadecanoyl-2-(9Z-octadecenoyl)-sn-glycero-3-phosphoserine = CO2 + 1-Hexadecanoyl-2-(9Z-octadecenoyl)-sn-glycero-3-phosphoethanolamine

Names: phosphatidylserine decarboxylase; PHOSPHASERDECARB-RXN.c.metaexp.CPD-8283_CPD-8332; PS decarboxylase; phosphatidyl-L-serine carboxy-lyase; phosphatidyl-L-serine carboxy-lyase (phosphatidylethanolamine-forming); PHOSPHASERDECARB-RXN.m.metaexp.CPD-8283_CPD-8332
EC numbers: 4.1.1.65 (phosphatidylserine decarboxylase)
Source identifiers: ModelSEED rxn36960, ModelSEED rxn36983
MetaNetX MNXR182094
